Complex: Bad-Gk-Wave1-Pkaca-Ppp1cc complex
Species: Mus musculus
Database: CORUM
Functions: regulation of gluconeogenesis; regulation of glycolytic process; apoptotic process; mitochondrion
Purification: coimmunoprecipitation
Reference: PMID 12931191

Subunits (5):
- Bad (BCL2-associated agonist of cell death): Bcl-associated death promoter, isoform CRA_a 
- Gck (glucokinase): Glucokinase 
- Prkaca (protein kinase, cAMP dependent, catalytic, alpha): cAMP-dependent protein kinase catalytic subunit alpha 
- Q3U7K1: Serine/threonine-protein phosphatase 
- Wasf1 (WASP family, member 1): Wiskott-Aldrich syndrome protein family member 1
